Cds2, CDP-diacylglycerol synthase (phosphatidate cytidylyltransferase) 2 (Mus musculus)
============================================================

Lipid-related gene in the LIPID MAPS Proteome Database (LMP002107). Gene ID 110911. UniProt Q99L43, Q6PBC0.

Synonyms: 5730450N06Rik; 5730460C18Rik; AI854580; D2Wsu127e
Map Location: 2 F2 2 64.15 cM
Catalytic Activity: CTP + phosphatidate = diphosphate + CDP- diacylglycerol.
Pathway: Phospholipid metabolism; CDP-diacylglycerol biosynthesis; CDP-diacylglycerol from sn-glycerol 3-phosphate: step 3/3.
Similarity: Belongs to the CDS family.
GO function: phosphatidate cytidylyltransferase activity (IEA)
GO process: CDP-diacylglycerol biosynthetic process (IEA)
GO component: endoplasmic reticulum (IDA); integral component of membrane (IEA)
Domains: Phosphatidate cytidylyltransferase; Phosphatidate cytidylyltransferase, eukaryota